# [NiFe] hydrogenase large subunit
KEGG ortholog K00437
Symbol: hydB
EC: 1.12.2.1

Functional classification
- KEGG Orthology (KO) > Not Included in Pathway or Brite > Unclassified: metabolism > Enzymes with EC numbers
- Enzymes > 1. Oxidoreductases > 1.12  Acting on hydrogen as donor > 1.12.2  With a cytochrome as acceptor > 1.12.2.1  cytochrome-c3 hydrogenase

Cross-references
- GO: 0047806

References
- Deckers HM et al. Cloning and sequencing of a [NiFe] hydrogenase operon from Desulfovibrio vulgaris Miyazaki F. J Gen Microbiol 136:2021-8 (1990) PMID:2269874
